tetrahydrogeranylgeranyl bacteriochlorophyllide b (cpd32094) in ModelSEED biochemistry

formula C55H69MgN4O6, charge -1, mass 906.478; SMILES C/C=c1/c2[n]3->[Mg]45<-[N]6=C(C=c7c(C)c(C(C)=O)c([n]74)=Cc3[c-]1C)[C@@H](C)[C@H](CCC(=O)OC/C=C(\C)CCC[C@H](C)CCC[C@H](C)CCC=C(C)C)C6=C1c3c(c(C)c([n]35)C=2)C(=O)C1C(=O)OC

MetaCyc CPD-18888

Formed in:
- NADP + Bacterio-chlorophyll b <=> NADPH + 2 H+ + tetrahydrogeranylgeranyl bacteriochlorophyllide b (rxn43703)
Consumed in:
- NADP + tetrahydrogeranylgeranyl bacteriochlorophyllide b <=> NADPH + H+ + dihydrogeranylgeranyl bacteriochlorophyllide b (rxn47428)